Complex: ITGA2b-ITGB3-CD47-SRC complex
Species: Homo sapiens
Database: CORUM
Description: At least five members of the Src-type kinase family are expressed in megakaryocytes and platelets (PMID:7545532) but only c-Src could be detected in the alpha IIb-beta 3-IAP complex (PMID: 9169439).
Synonyms: integrin complex
Functions: integrin binding; protein tyrosine kinase binding
Drugs: The clinically approved drugs both, dasatinib and bosutinib, are Src/Abl kinase inhibitor drugs and induce anti-inflammatory macrophages by inhibiting the salt-inducible kinases (PMID: 24692691; 25351958). Dasatinib potently inhibits the proliferation of many Triple-negative breast cancer (TNBC) cell lines. Bosutinib reduced the efficacy of Dasatinib in triple-negative breast cancer cell lines (PMID: 24692691).
Purification: affinity chromatography technology; coimmunoprecipitation
Reference: PMID 9169439

Subunits (4):
- SRC (SRC proto-oncogene, non-receptor tyrosine kinase): Proto-oncogene tyrosine-protein kinase Src
- CD47 (CD47 molecule): Leukocyte surface antigen CD47
- ITGA2B (integrin subunit alpha 2b): Integrin alpha-IIb
- ITGB3 (integrin subunit beta 3): Integrin beta-3
